From Transient to Metastable: Generation, Characterization, and Biomimetic Reactivity Studies of Well-Defined Heme Peroxynitrite Model Systems
From Transient to Metastable: Generation, Characterization, and Biomimetic Reactivity Studies of Well-Defined Heme Peroxynitrite Model Systems. Samith B. Jayawardana, et al. J Am Chem Soc. 2025 Nov 12;147(45). PMC12834041, S2

Plausible Reaction Pathway for the Decay of Heme Peroxynitrite Adducts at Cryogenic Temperatures
